Causal activity model. Organism: Saccharomyces cerevisiae S288C.

1. activity of TAG1 [no data found: GO_REF:0000015]
   occurs in: fungal-type vacuole membrane [PMID 33536246]
   part of: negative regulation of macroautophagy (part of cellular response to nitrogen starvation) [PMID 33536246]
   directly negatively regulates (-) step 2 (ATG1 protein serine/threonine kinase activity) [mutant phenotype: PMID 33536246]
2. protein serine/threonine kinase activity, enabled by ATG1 [direct assay: PMID 33536246]
   input: ATG13 [PMID 33536246]
   part of: peptidyl-serine phosphorylation (part of cellular response to nitrogen starvation) [PMID 33536246]
   is causally upstream of, negative effect (-) step 3 (protein localization to phagophore assembly site) [mutant phenotype: PMID 33536246]
3. protein localization to phagophore assembly site
   input: ATG13 [PMID 33536246]; ATG2 [PMID 33536246]

Gene products: ATG1, ATG13, ATG2, TAG1

Model: TAG1 (YLR173W) regulates autophagy termination